7-cyano-7-deazaguanine biosynthesis in Thermococcus kodakarensis (strain ATCC BAA-918 / JCM 12380 / KOD1) (Pyrococcus kodakaraensis (strain KOD1))

Class: Purine metabolism

Member: 7-cyano-7-deazaguanine synthase, gene queC (TK2263), UniProt Q5JHU5, EC 6.3.4.20
  7-carboxy-7-carbaguanine + NH4(+) + 2 ATP => 7-cyano-7-carbaguanine + 2 AMP + 2 diphosphate + 2 H(+) [RHEA:27982]
  7-carboxy-7-carbaguanine + ATP + H(+) => 7-carboxyadenylyl-7-carbaguanine + diphosphate [RHEA:85175]
  7-carboxyadenylyl-7-carbaguanine + NH4(+) => 7-amido-7-carbaguanine + AMP + 2 H(+) [RHEA:85179]
  7-amido-7-carbaguanine + ATP => 7-iminomethyladenylyl-7-carbaguanine + diphosphate [RHEA:85183]
  7-iminomethyladenylyl-7-carbaguanine => 7-cyano-7-carbaguanine + AMP + H(+) [RHEA:85187]
  Cofactors: Zn(2+)
  Function: Catalyzes the ATP-dependent conversion of 7-carboxy-7-deazaguanine (CDG) to 7-cyano-7-deazaguanine (preQ(0)).
  Evidence for the pathway: by sequence model
Member: 7-carboxy-7-deazaguanine synthase, gene queE (TK1198), UniProt Q5JGE6, EC 4.3.99.3
  6-carboxy-5,6,7,8-tetrahydropterin + H(+) = 7-carboxy-7-carbaguanine + NH4(+) [RHEA:27974]
  Cofactors: [4Fe-4S] cluster, S-adenosyl-L-methionine, Mg(2+)
  Function: Catalyzes the complex heterocyclic radical-mediated conversion of 6-carboxy-5,6,7,8-tetrahydropterin (CPH4) to 7-carboxy-7-deazaguanine (CDG), a step common to the biosynthetic pathways of all 7-deazapurine-containing compounds.
  Evidence for the pathway: by sequence model
